MIBiG BGC0001817: vancosamine

Organism: Streptomyces sp. WAC2288 (NCBI taxon 1582798)
Biosynthetic class: other
Locus: KJ159186.1
Annotation: completeness unknown, quality questionable.

Compounds
- vancosamine: C7H15NO3, 161.1052 Da; SMILES C[C@@H]([C@H]([C@](C)(CC=O)N)O)O; bioactivity: antibacterial, antifungal

Genes, in cluster order
- AKA59112.1: C3 methyltransferase
- AKA59113.1: C3 transaminase. predicted role: biosynthetic, additional; domain order Aminotran_5
- AKA59114.1: C3,5 epimerase. predicted role: biosynthetic, additional; domains dTDP_sugar_isom
- AKA59115.1: C4 ketoreductase. predicted role: biosynthetic, additional; domains RmlD_sub_bind
- AKA59116.1: C2 dehydratase

References: PMID 27746129